The chemistry of MIO-dependent enzymes
Probing the active site of MIO-dependent 2,3-aminomutases, key catalysts in the biosynthesis of beta-amino acids incorporated in secondary metabolites. Steven D. Bruner, et al. Biopolymers. ;93(9):802-810. PMC3419534, F1

The chemistry of MIO-dependent enzymes. A. The structure of the prosthetic group MIO. B. Schematic of the reactions catalyzed by lyases and aminomutases starting with an l-amino acid. C. The aminomutase SgTAM in the biosynthetic pathway of the antitumor antibiotic enediyne C-1027.
